Damage-control phosphatase ARMT1 (gene ARMT1, UniProt Q4R526, HMDBP13148); also called Acidic residue methyltransferase 1, Protein-glutamate O-methyltransferase, Sugar phosphate phosphatase ARMT1

Organism: Macaca fascicularis
EC: 3.1.3.-, 2.1.1.-
Specific function: Metal-dependent phosphatase that shows phosphatase activity against several substrates, including fructose-1-phosphate and fructose-6-phosphate (By similarity). Its preference for fructose-1-phosphate, a strong glycating agent that causes DNA damage rather than a canonical yeast metabolite, suggests a damage-control function in hexose phosphate metabolism (By similarity). Has also been shown to have O-methyltransferase activity that methylates glutamate residues of target proteins to form gamma-glutamyl methyl ester residues (By similarity). Possibly methylates PCNA, suggesting it is involved in the DNA damage response (By similarity).
Domains: DUF89 (PF01937)

Gene Ontology:
Biological process: regulation of response to DNA damage stimulus; response to DNA damage stimulus; methylation
Molecular function: protein-glutamate O-methyltransferase activity; protein carboxyl O-methyltransferase activity; fructose-1-phosphatase activity; fructose 6-phosphate aldolase activity; metal ion binding; S-adenosylmethionine-dependent methyltransferase activity